# Pelargonidin 3-glucoside 5-caffeoylglucoside
KEGG compound C16371

[Properties]
Formula: C36H37O18
Exact mass: 757.198
Mol weight: 757.6682

[Reactions]
Pelargonin + Caffeoyl-CoA <=> Pelargonidin 3-glucoside 5-caffeoylglucoside + CoA (R07930, EC 2.3.1.153)

[Pathways]
Anthocyanin biosynthesis (map00942)

[Classification]
Lipids > PK  Polyketides > PK12 Flavonoids > PK1201 Anthocyanidins
Phytochemical compounds > Flavonoids > Flavonoids > Anthocyanidins and anthocyanins
Glycosides > O-glycosides > Anthocyanin glycosides > Glycosylated pelargonidin

[Cross-references]
PubChem: 47205679
ChEBI: 80477
NIKKAJI: J2.802.475D
